Equation: carnitine + H(+) = 2-methylcholine + CO2
Left side:
- carnitine: CHEBI:17126; formula C7H15NO3, charge 0; SMILES C[N+](C)(C)CC(O)CC(=O)[O-]
- H(+) [hydron]: CHEBI:15378; formula H, charge 1; SMILES [H+]
Right side:
- 2-methylcholine: CHEBI:17059; formula C6H16NO, charge 1; SMILES CC(O)C[N+](C)(C)C
- CO2 [carbon dioxide]: CHEBI:16526; formula CO2, charge 0; SMILES O=C=O
Reaction SMILES (left to right): C[N+](C)(C)CC(O)CC(=O)[O-].[H+]>>CC(O)C[N+](C)(C)C.O=C=O
Status: approved, chemically balanced.

Literature: PMID:6016331

Enzyme classification: EC 4.1.1.42, carnitine decarboxylase
Gene Ontology function: GO:0047729 carnitine decarboxylase activity
Cross-references: KEGG R02398
Rhea entry RHEA:21576.
